Ip6k2 (MGI:MGI:1923750)
GO-CAM causal activity model. Organism: Mus musculus.
Gene products: Atm, Csnk2a1, Ip6k2, Nolc1, Prkdc, Telo2, Trp53, Tti1

Activities in causal order:
1. inositol hexakisphosphate kinase activity, enabled by Ip6k2 [PMID 24657168]
   part of: inositol phosphate biosynthetic process [PMID 24657168]

2. protein-containing complex binding, enabled by Ip6k2 [PMID 24657168]
   input: TTT Hsp90 cochaperone complex [PMID 24657168]

3. activity of Ip6k2 [PMID 24657168]
   is causally upstream of or within step 4 (positive regulation of protein binding) [PMID 24657168]

4. positive regulation of protein binding
   input: Telo2 [PMID 24657168]; Prkdc [PMID 24657168]

5. activity of Ip6k2 [PMID 24657168]
   is causally upstream of or within step 6 (positive regulation of protein binding) [PMID 24657168]

6. positive regulation of protein binding
   input: Telo2 [PMID 24657168]; Atm [PMID 24657168]

7. activity of Ip6k2 [PMID 24657168]
   is causally upstream of or within step 8 (positive regulation of protein serine/threonine kinase activity) [PMID 24657168]

8. positive regulation of protein serine/threonine kinase activity
   input: Nolc1 [PMID 24657168]; Csnk2a1 [PMID 24657168]

9. activity of Ip6k2 [PMID 24657168]
   is causally upstream of or within step 10 (positive regulation of peptidyl-serine phosphorylation) [PMID 24657168]

10. positive regulation of peptidyl-serine phosphorylation
   input: Tti1 [PMID 24657168]; Trp53 [PMID 24657168]
   occurs in: B cell [PMID 24657168]

11. activity of Ip6k2 [PMID 24657168]
   is causally upstream of or within step 12 (protein stabilization) [PMID 24657168]

12. protein stabilization
   input: Prkdc [PMID 24657168]; Atm [PMID 24657168]
   occurs in: B cell [PMID 24657168]